Sevoflurane
Homo sapiens, Comparative Toxicogenomics Database, MeSH D000077149

Sevoflurane results in increased expression of mRNA:
- CD68, EPHB2, EWSR1, FN1, FXYD5, GNRH1, HGF, HPSE, HRAS, HTATIP2, IGF1, IL18, IL1B, MET, MGAT5, MMP13, MMP9, MTA1, MYC, NF2, PLAUR, PNN, RORB, SET, SMAD2, SRC (PMID 35953652)
- CASP3, TP53 (PMID 19572936)

Sevoflurane results in increased expression of protein:
- CXCL12, CXCR4, GLUD1, MKI67, MPC1, SLC2A1 (PMID 36207479)
- ATG5, BAX (PMID 35472370)
- HGF, HIF1A (PMID 35953652)
- BACE1 (PMID 19433662)

Sevoflurane results in decreased expression of mRNA:
- ITGA7, ITGB3, KISS1, KISS1R, KRAS, MCAM (PMID 35953652)
- CD274 (PMID 34018092)

Sevoflurane results in increased phosphorylation of protein:
- ATF2, MAP2K3, MAP2K6, MAP3K5 (PMID 18349187)
- MAPK1, MAPK3 (PMID 36207479)

Sevoflurane results in decreased expression of protein:
- BCL2, SQSTM1 (PMID 35472370)
- CD274 (PMID 34018092)
- CDH1 (PMID 35953652)
- SERPINF1 (PMID 36207479)

Sevoflurane results in increased activity of protein:
- CASP3, CASP7 (PMID 16678324)

Sevoflurane affects the cleavage of protein:
- APP (PMID 19433662)

Sevoflurane results in increased expression of protein modified form:
- APP (PMID 19433662)

Sevoflurane results in increased cleavage of protein:
- CASP3 (PMID 18349187)

Sevoflurane results in increased lipidation of protein:
- MAP1LC3B (PMID 35472370)

Sevoflurane results in decreased phosphorylation of protein:
- MTOR (PMID 35472370)

Sevoflurane results in decreased activity of protein:
- SMPD1 (PMID 19572936)

Interactions in context:
- APP protein modified form promotes the reaction [Sevoflurane results in increased cleavage of CASP3 protein] (PMID 19433662)
- benzyloxycarbonyl-valyl-alanyl-aspartic acid inhibits the reaction [Sevoflurane affects the cleavage of APP protein] (PMID 19433662)
- benzyloxycarbonyl-valyl-alanyl-aspartic acid inhibits the reaction [Sevoflurane results in increased expression of APP protein modified form] (PMID 19433662)
- Sevoflurane inhibits the reaction [CALCA protein modified form results in increased abundance of Cyclic AMP] (PMID 15297469)
- benzyloxycarbonyl-valyl-alanyl-aspartic acid inhibits the reaction [Sevoflurane results in increased cleavage of CASP3 protein] (PMID 19433662)
- L 685458 inhibits the reaction [Sevoflurane results in increased cleavage of CASP3 protein] (PMID 19433662)
- Sevoflurane results in increased cleavage of and results in increased activity of CASP3 protein (PMID 15915027)
- Sevoflurane inhibits the reaction [Lipopolysaccharides results in increased expression of CCR2 mRNA] (PMID 35953652)
- Lipopolysaccharides inhibits the reaction [Sevoflurane results in increased expression of CD68 mRNA] (PMID 35953652)
- Sevoflurane inhibits the reaction [Lipopolysaccharides results in increased expression of CDH1 mRNA] (PMID 35953652)
- Sevoflurane inhibits the reaction [Lipopolysaccharides results in decreased expression of CDH11 mRNA] (PMID 35953652)
- CYP2A6 protein results in increased metabolism of Sevoflurane (PMID 7879937)
- CYP2E1 protein results in increased metabolism of Sevoflurane (PMID 7879937)
- CYP3A4 protein results in increased metabolism of Sevoflurane (PMID 7879937)
- Sevoflurane inhibits the reaction [gamma-Aminobutyric Acid results in increased activity of GABBR1 protein] (PMID 10683198)
- Sevoflurane promotes the reaction [gamma-Aminobutyric Acid results in increased activity of [GABRA2 protein binds to GABRB1 protein]] (PMID 10683198)
- Sevoflurane promotes the reaction [Glycine Agents results in increased activity of GLRA1 protein] (PMID 10683198)
- Lipopolysaccharides inhibits the reaction [Sevoflurane results in increased expression of HGF mRNA] (PMID 35953652)
- Lipopolysaccharides promotes the reaction [Sevoflurane results in increased expression of ITGA7 mRNA] (PMID 35953652)
- Lipopolysaccharides promotes the reaction [Sevoflurane results in increased expression of KISS1R mRNA] (PMID 35953652)
- 3-methyladenine inhibits the reaction [Sevoflurane results in increased lipidation of MAP1LC3B protein] (PMID 35472370)
- bafilomycin A1 promotes the reaction [Sevoflurane results in increased lipidation of MAP1LC3B protein] (PMID 35472370)
- Sirolimus promotes the reaction [Sevoflurane results in increased lipidation of MAP1LC3B protein] (PMID 35472370)
- Lipopolysaccharides promotes the reaction [Sevoflurane results in increased expression of MCAM mRNA] (PMID 35953652)
- Lipopolysaccharides promotes the reaction [Sevoflurane results in increased expression of MET mRNA] (PMID 35953652)
- Lipopolysaccharides promotes the reaction [Sevoflurane results in increased expression of MGAT5 mRNA] (PMID 35953652)
- Lipopolysaccharides inhibits the reaction [Sevoflurane results in decreased expression of MMP13 mRNA] (PMID 35953652)
- Lipopolysaccharides inhibits the reaction [Sevoflurane results in decreased expression of MMP9 mRNA] (PMID 35953652)
- Lipopolysaccharides promotes the reaction [Sevoflurane results in increased expression of MTA1 mRNA] (PMID 35953652)
- Sevoflurane promotes the reaction [Sirolimus results in decreased phosphorylation of MTOR protein] (PMID 35472370)
- Sirolimus promotes the reaction [Sevoflurane results in decreased phosphorylation of MTOR protein] (PMID 35472370)
- Lipopolysaccharides promotes the reaction [Sevoflurane results in increased expression of NF2 mRNA] (PMID 35953652)
- Lipopolysaccharides promotes the reaction [Sevoflurane results in increased expression of PLAUR mRNA] (PMID 35953652)
- Lipopolysaccharides inhibits the reaction [Sevoflurane results in decreased expression of PNN mRNA] (PMID 35953652)
- Lipopolysaccharides inhibits the reaction [Sevoflurane results in decreased expression of RORB mRNA] (PMID 35953652)
- Lipopolysaccharides inhibits the reaction [Sevoflurane results in decreased expression of SET mRNA] (PMID 35953652)
- Lipopolysaccharides inhibits the reaction [Sevoflurane results in decreased expression of SMAD2 mRNA] (PMID 35953652)

Effects on cell and tissue processes:
- Sevoflurane affects acetate metabolic process, in Ovary, Cell Line, Tumor (PMID 36207479)
- [Sevoflurane affects acetate metabolic process] which results in increased abundance of Acetates, in Ovary, Cell Line, Tumor (PMID 36207479)
- Sevoflurane affects alanine metabolic process, in Ovary, Cell Line, Tumor (PMID 36207479)
- [Sevoflurane affects alanine metabolic process] which results in increased abundance of Alanine, in Ovary, Cell Line, Tumor (PMID 36207479)
- Sevoflurane results in decreased apoptotic process, in Neutrophils (PMID 12622493)
- Sevoflurane results in decreased apoptotic process, in CD8-Positive T-Lymphocytes, Cells, Cultured (PMID 34018092)
- Sevoflurane results in increased apoptotic process, in T-Lymphocytes (PMID 15915027)
- Sevoflurane results in increased apoptotic process, in Neutrophils (PMID 16678324)
- Sevoflurane results in increased apoptotic process, in Jurkat Cells (PMID 18349187)
- Sevoflurane results in increased apoptotic process, in Neuroglia, Cell Line, Tumor (PMID 19433662)
- Sevoflurane results in increased apoptotic process, in Caco-2 Cells (PMID 19572936)
- Sevoflurane results in increased apoptotic process, in Larynx, Cell Line, Tumor (PMID 19572936)
- Sevoflurane results in increased apoptotic process, in Lymphocytes, Cells, Cultured (PMID 11748407)
- Sevoflurane results in increased apoptotic process, in Neurons, Cell Line, Tumor (PMID 35472370)
- 3-methyladenine inhibits the reaction [Sevoflurane results in increased autolysosome], in Neurons, Cell Line, Tumor (PMID 35472370)
- bafilomycin A1 inhibits the reaction [Sevoflurane results in increased autolysosome], in Neurons, Cell Line, Tumor (PMID 35472370)
- [bafilomycin A1 inhibits the reaction [Sevoflurane results in increased autolysosome]] which results in increased autophagosome, in Neurons, Cell Line, Tumor (PMID 35472370)
- Sevoflurane promotes the reaction [Sirolimus results in increased autolysosome], in Neurons, Cell Line, Tumor (PMID 35472370)
- Sevoflurane results in increased autolysosome, in Neurons, Cell Line, Tumor (PMID 35472370)
- Sirolimus promotes the reaction [Sevoflurane results in increased autolysosome], in Neurons, Cell Line, Tumor (PMID 35472370)
- 3-methyladenine inhibits the reaction [Sevoflurane results in increased autophagosome], in Neurons, Cell Line, Tumor (PMID 35472370)
- bafilomycin A1 promotes the reaction [Sevoflurane results in increased autophagosome], in Neurons, Cell Line, Tumor (PMID 35472370)
- Sevoflurane promotes the reaction [Sirolimus results in increased autophagosome], in Neurons, Cell Line, Tumor (PMID 35472370)
- Sevoflurane results in increased autophagosome, in Neurons, Cell Line, Tumor (PMID 35472370)
- Sirolimus promotes the reaction [Sevoflurane results in increased autophagosome], in Neurons, Cell Line, Tumor (PMID 35472370)
- 3-methyladenine inhibits the reaction [Sevoflurane results in increased autophagy], in Neurons, Cell Line, Tumor (PMID 35472370)
- bafilomycin A1 promotes the reaction [Sevoflurane results in increased autophagy], in Neurons, Cell Line, Tumor (PMID 35472370)
- Sevoflurane promotes the reaction [Sirolimus results in increased autophagy], in Neurons, Cell Line, Tumor (PMID 35472370)
- Sevoflurane results in increased autophagy, in Neurons, Cell Line, Tumor (PMID 35472370)
- Sirolimus promotes the reaction [Sevoflurane results in increased autophagy], in Neurons, Cell Line, Tumor (PMID 35472370)
- Sevoflurane results in decreased cardiac muscle contraction, in Heart (PMID 9357880, 9750705)
- Sevoflurane results in decreased cell-cell adhesion, in Killer Cells, Natural, Cell Line (PMID 27940100)
- Sevoflurane results in decreased cell chemotaxis, in Esophagus, Cell Line, Tumor (PMID 34018092)
- Sevoflurane results in increased cell chemotaxis, in Ovary, Cell Line, Tumor (PMID 36207479)
- Sevoflurane inhibits the reaction [Nitrous Oxide results in decreased cell population proliferation], in Leukocytes, Mononuclear (PMID 16119599)
- Sevoflurane inhibits the reaction [Thiopental results in decreased cell population proliferation], in Leukocytes, Mononuclear (PMID 16119599)
- Sevoflurane results in decreased cell population proliferation, in Esophagus, Cell Line, Tumor (PMID 34018092)
- Sevoflurane results in increased cell population proliferation, in Breast, Cell Line, Tumor (PMID 27940100)
- Sevoflurane results in increased cell population proliferation, in Kidney, Cell Line, Tumor (PMID 27940100)
- Sevoflurane results in increased cell population proliferation, in CD8-Positive T-Lymphocytes, Cells, Cultured (PMID 34018092)
- Sevoflurane results in increased cell population proliferation, in Ovary, Cell Line, Tumor (PMID 36207479)
- [Sevoflurane results in increased cell population proliferation] which results in increased expression of MKI67 protein, in Ovary, Cell Line, Tumor (PMID 36207479)
- 3-methyladenine promotes the reaction [Sevoflurane results in decreased cellular metabolic process], in Neurons, Cell Line, Tumor (PMID 35472370)
- ATG5 protein affects the reaction [Sevoflurane results in decreased cellular metabolic process], in Neurons, Cell Line, Tumor (PMID 35472370)
- Sevoflurane results in decreased cellular metabolic process, in Esophagus, Cell Line, Tumor (PMID 34018092)
- Sevoflurane results in decreased cellular metabolic process, in Neurons, Cell Line, Tumor (PMID 35472370)
- Sevoflurane results in increased cellular metabolic process, in Ovary, Cell Line, Tumor (PMID 36207479)
- Sirolimus inhibits the reaction [Sevoflurane results in decreased cellular metabolic process], in Neurons, Cell Line, Tumor (PMID 35472370)
- Sevoflurane results in decreased chemical synaptic transmission, in Omentum, Veins (PMID 12765893)
- Sevoflurane affects glucose metabolic process, in Ovary, Cell Line, Tumor (PMID 36207479)
- [Sevoflurane affects glucose metabolic process] which results in decreased abundance of Glucose, in Ovary, Cell Line, Tumor (PMID 36207479)
- Sevoflurane affects glutamine metabolic process, in Ovary, Cell Line, Tumor (PMID 36207479)
- [Sevoflurane affects glutamine metabolic process] which results in decreased abundance of Glutamine, in Ovary, Cell Line, Tumor (PMID 36207479)
- Lipopolysaccharides inhibits the reaction [Sevoflurane results in increased growth], in Caco-2 Cells (PMID 35953652)
- Sevoflurane results in increased growth, in Caco-2 Cells (PMID 35953652)
- Sevoflurane affects lactate metabolic process, in Ovary, Cell Line, Tumor (PMID 36207479)
- [Sevoflurane affects lactate metabolic process] which results in increased abundance of Lactic Acid, in Ovary, Cell Line, Tumor (PMID 36207479)
- Sevoflurane affects leucine metabolic process, in Ovary, Cell Line, Tumor (PMID 36207479)
- [Sevoflurane affects leucine metabolic process] which results in increased abundance of Leucine, in Ovary, Cell Line, Tumor (PMID 36207479)
- Sevoflurane results in increased MAPK cascade, in Jurkat Cells (PMID 18349187)
- Sevoflurane results in decreased natural killer cell mediated cytotoxicity directed against tumor cell target, in Killer Cells, Natural, Cell Line (PMID 27940100)
- Sevoflurane results in decreased negative regulation of transmission of nerve impulse, in Motor Neurons (PMID 21540804)
- Sevoflurane affects propan-2-ol metabolic process, in Ovary, Cell Line, Tumor (PMID 36207479)
- [Sevoflurane affects propan-2-ol metabolic process] which results in increased abundance of 2-Propanol, in Ovary, Cell Line, Tumor (PMID 36207479)
- Sevoflurane affects pyruvate metabolic process, in Ovary, Cell Line, Tumor (PMID 36207479)
- [Sevoflurane affects pyruvate metabolic process] which results in increased abundance of Pyruvic Acid, in Ovary, Cell Line, Tumor (PMID 36207479)
- Sevoflurane affects regulation of blood pressure, in Cardiovascular System (PMID 15515187, 16620136)
- [Sevoflurane co-treated with Epinephrine] results in increased regulation of blood pressure, in Cardiovascular System (PMID 7511357)
- Sevoflurane results in decreased regulation of blood pressure, in Cardiovascular System (PMID 7486177, 9357880)
- Sevoflurane results in increased regulation of blood pressure, in Cardiovascular System (PMID 9750705)
- [Nitrous Oxide co-treated with Sevoflurane] affects regulation of heart rate, in Heart (PMID 17376251)
- Sevoflurane affects regulation of heart rate, in Heart (PMID 15515187, 17376251)
- [Sevoflurane co-treated with Epinephrine] results in increased regulation of heart rate, in Heart (PMID 7511357)
- Sevoflurane results in decreased regulation of mitochondrial membrane potential, in T-Lymphocytes (PMID 15915027)
- Sevoflurane results in decreased regulation of mitochondrial membrane potential, in Neutrophils (PMID 16678324)
- 6-hydroxy-2,5,7,8-tetramethylchroman-2-carboxylic acid inhibits the reaction [Sevoflurane results in increased response to oxidative stress], in Neutrophils (PMID 16678324)
- Acetylcysteine inhibits the reaction [Sevoflurane results in increased response to oxidative stress], in Neutrophils (PMID 16678324)
- CAT protein inhibits the reaction [Sevoflurane results in increased response to oxidative stress], in Neutrophils (PMID 16678324)
- Dexamethasone inhibits the reaction [Sevoflurane results in increased response to oxidative stress], in Neutrophils (PMID 16678324)
- Mannitol inhibits the reaction [Sevoflurane results in increased response to oxidative stress], in Neutrophils (PMID 16678324)
- Sevoflurane results in increased response to oxidative stress, in Neutrophils (PMID 16678324)
- Sevoflurane results in increased T cell mediated cytotoxicity directed against tumor cell target, in CD8-Positive T-Lymphocytes, Cells, Cultured (PMID 34018092)
- Sevoflurane affects valine metabolic process, in Ovary, Cell Line, Tumor (PMID 36207479)
- [Sevoflurane affects valine metabolic process] which results in increased abundance of Valine, in Ovary, Cell Line, Tumor (PMID 36207479)
- Nitrous Oxide inhibits the reaction [Sevoflurane results in increased vasoconstriction], in Forearm (PMID 7762854)
- Sevoflurane affects vasoconstriction, in Forearm, Blood Vessels (PMID 8741470)
- Sevoflurane inhibits the reaction [Norepinephrine results in increased vasoconstriction], in Omentum, Arteries (PMID 12765893)
- Sevoflurane results in increased vasoconstriction, in Forearm (PMID 7762854)
- Indomethacin promotes the reaction [Sevoflurane results in increased vasodilation], in Arteries (PMID 18635485)
- Masoprocol inhibits the reaction [Sevoflurane results in increased vasodilation], in Arteries (PMID 18635485)
- Sevoflurane results in increased vasodilation, in Cardiovascular System (PMID 9357880, 9750705)
- Sevoflurane results in increased vasodilation, in Middle Cerebral Artery (PMID 15675976)
- Sevoflurane results in increased vasodilation, in Carotid Artery, Internal (PMID 17197845)
- Sevoflurane results in increased vasodilation, in Arteries (PMID 18635485)
- Sevoflurane results in decreased wound healing, spreading of cells, in Esophagus, Cell Line, Tumor (PMID 34018092)
- Sevoflurane results in increased wound healing, spreading of cells, in Ovary, Cell Line, Tumor (PMID 36207479)
